Cdkn1a: innate immunity interactions
Curated in InnateDB. Organism: Mus musculus.

Foxa1 physically associates with Cdkn1a promoter (physical association; Cdkn1a DNA). chromatin immunoprecipitation assay, hepatoma cell line, PMID 14521963